# Pendrin (SLC26A4, UniProt F5H104)

Organism: Homo sapiens

## Transport
Iodide: Cytosol => Extracellular Space; transporter in Cell Membrane